Coenzyme A biosynthesis in Brucella abortus biovar 1 (strain 9-941)

Class: Cofactor biosynthesis

Sub-pathway: CoA from (R)-pantothenate
Step 1 of 5: Pantothenate kinase, gene coaA (BruAb1_2062), UniProt Q57AH1, EC 2.7.1.33
  (R)-pantothenate + ATP = (R)-4'-phosphopantothenate + ADP + H(+) [RHEA:16373]
  Location: Cytoplasm
  Evidence for the pathway: by sequence model
Step 4 of 5: Phosphopantetheine adenylyltransferase, gene coaD (BruAb1_1101), UniProt Q57D42, EC 2.7.7.3
  (R)-4'-phosphopantetheine + ATP + H(+) = 3'-dephospho-CoA + diphosphate [RHEA:19801]
  Cofactors: Mg(2+)
  Location: Cytoplasm
  Function: Reversibly transfers an adenylyl group from ATP to 4'-phosphopantetheine, yielding dephospho-CoA (dPCoA) and pyrophosphate.
  Evidence for the pathway: by sequence model
Step 5 of 5: Dephospho-CoA kinase, gene coaE (BruAb1_2045), UniProt Q57AI8, EC 2.7.1.24
  3'-dephospho-CoA + ATP = ADP + CoA + H(+) [RHEA:18245]
  Location: Cytoplasm
  Function: Catalyzes the phosphorylation of the 3'-hydroxyl group of dephosphocoenzyme A to form coenzyme A.
  Evidence for the pathway: by sequence model
